# host glycan degradation locus of Phocaeicola vulgatus (PUL0091)

Experimentally studied polysaccharide utilization locus (dbCAN-PUL).
Substrate: host glycan
Direction: degradation
Organism: Phocaeicola vulgatus
Genome: CP000139.1, 5083180-5098444
Loci: BVU_4133-BVU_4140
Evidence: sequence homology analysis
PMID: 31275257
CAZyme families: CE3|CE20,CE9,GH2,GH20,GH20|CBM32,GH92
Paper: Investigating Host Microbiota Relationships Through Functional Metagenomics. 31275257, Front Microbiol. 2019 Jun 7;10:1286. doi: 10.3389/fmicb.2019.01286. eCollection 2019.

The human Intestinal mucus is formed by glycoproteins, the O- and N-linked glycans which constitute a crucial source of carbon for commensal gut bacteria, especially when deprived of dietary glycans of plant origin. In recent years, a dozen carbohydrate-active enzymes from cultivated mucin degraders have been characterized. But yet, considering the fact that uncultured species predominate in the human gut microbiota, these biochemical data are far from exhaustive. In this study, we used functional metagenomics to identify new metabolic pathways in uncultured bacteria involved in harvesting mucin glycans. First, we performed a high-throughput screening of a fosmid metagenomic library constructed from the ileum mucosa microbiota using chromogenic substrates. The screening resulted in the isolation of 124 clones producing activities crucial in the degradation of human O- and N-glycans, namely sialidases, beta-D-N-acetyl-glucosaminidase, beta-D-N-acetyl-galactosaminidase, and/or beta-D-mannosidase. Thirteen of these clones were selected based on their diversified functional profiles and were further analyzed on a secondary screening. This step consisted of lectin binding assays to demonstrate the ability of the clones to degrade human intestinal mucus. In total, the structural modification of several mucin motifs, sialylated mucin ones in particular, was evidenced for nine clones. Sequencing their metagenomic loci highlighted complex catabolic pathways involving the complementary functions of glycan sensing, transport, hydrolysis, deacetylation, and deamination, which were sometimes associated with amino acid metabolism machinery. These loci are assigned to several Bacteroides and Feacalibacterium species highly prevalent and abundant in the gut microbiome and explain the metabolic flexibility of gut bacteria feeding both on dietary and human glycans.

Genes in order:

BVU_4133, 4-1236 (-): CAZyme, CE9
BVU_4134, 1343-3847 (-): CAZyme, GH2
BVU_4135, 3850-6102 (-): CAZyme, GH92
BVU_4136, 6129-8183 (-): CAZyme, GH20
BVU_4137, 8180-9307 (-): conserved hypothetical protein
BVU_4138, 9494-11818 (-): CAZyme, GH20 + CBM32
BVU_4139, 11835-14402 (-): CAZyme, GH2
BVU_4140, 14429-15265 (-): CAZyme, CE3 + CE20